Enzyme class EC 3.2.1.-: Hydrolases > Glycosylases > Glycosidases, i.e. enzymes hydrolyzing O- and S-glycosyl compounds (part 1 of 2)

Members:

- EC 3.2.1.1: alpha-amylase. Endohydrolysis of (1->4)-alpha-D-glucosidic linkages in polysaccharides containing three or more (1->4)-alpha-linked D-glucose units
- EC 3.2.1.2: beta-amylase. Hydrolysis of (1->4)-alpha-D-glucosidic linkages in polysaccharides so as to remove successive maltose units from the non-reducing ends of the chains
- EC 3.2.1.3: glucan 1,4-alpha-glucosidase. Hydrolysis of terminal (1->4)-linked alpha-D-glucose residues successively from non-reducing ends of the chains with release of beta-D-glucose
- EC 3.2.1.4: cellulase. Endohydrolysis of (1->4)-beta-D-glucosidic linkages in cellulose, lichenin and cereal beta-D-glucans
- EC 3.2.1.5: Deleted entry
- EC 3.2.1.6: endo-1,3(4)-beta-glucanase. Endohydrolysis of (1->3)- or (1->4)-linkages in beta-D-glucans when the glucose residue whose reducing group is involved in the linkage to be hydrolyzed is itself substituted at C-3
- EC 3.2.1.7: inulinase. Endohydrolysis of (2->1)-beta-D-fructosidic linkages in inulin
- EC 3.2.1.8: endo-1,4-beta-xylanase. Endohydrolysis of (1->4)-beta-D-xylosidic linkages in xylans
- EC 3.2.1.9: Deleted entry
- EC 3.2.1.10: oligo-1,6-glucosidase. (1) Hydrolysis of (1->6)-alpha-D-glucosidic linkages in some oligosaccharides produced from starch and glycogen by alpha-amylase, and in isomaltose. (2) isomaltose + H2O = alpha-D-glucose + D-glucose
- EC 3.2.1.11: dextranase. Endohydrolysis of (1->6)-alpha-D-glucosidic linkages in dextran
- EC 3.2.1.12: Transferred entry: 3.2.1.54 (cyclomaltodextrinase)
- EC 3.2.1.13: Transferred entry: 3.2.1.54 (cyclomaltodextrinase)
- EC 3.2.1.14: chitinase. Random endo-hydrolysis of N-acetyl-beta-D-glucosaminide (1->4)-beta-linkages in chitin and chitodextrins
- EC 3.2.1.15: endo-polygalacturonase. (1,4-alpha-D-galacturonosyl)n+m + H2O = (1,4-alpha-D-galacturonosyl)n + (1,4-alpha-D-galacturonosyl)m
- EC 3.2.1.16: Deleted entry
- EC 3.2.1.17: lysozyme. Hydrolysis of (1->4)-beta-linkages between N-acetylmuramic acid and N-acetyl-D-glucosamine residues in a peptidoglycan and between N-acetyl-D-glucosamine residues in chitodextrins
- EC 3.2.1.18: exo-alpha-sialidase. Hydrolysis of alpha-(2->3)-, alpha-(2->6)-, alpha-(2->8)- glycosidic linkages of terminal sialic acid residues in oligosaccharides, glycoproteins, glycolipids, colominic acid and synthetic substrates
- EC 3.2.1.19: Deleted entry
- EC 3.2.1.20: alpha-glucosidase. Hydrolysis of terminal, non-reducing (1->4)-linked alpha-D-glucose residues with release of alpha-D-glucose
- EC 3.2.1.21: beta-glucosidase. Hydrolysis of terminal, non-reducing beta-D-glucosyl residues with release of beta-D-glucose
- EC 3.2.1.22: alpha-galactosidase. Hydrolysis of terminal, non-reducing alpha-D-galactose residues in alpha-D-galactosides, including galactose oligosaccharides, galactomannans and galactolipids
- EC 3.2.1.23: beta-galactosidase. Hydrolysis of terminal non-reducing beta-D-galactose residues in beta-D-galactosides
- EC 3.2.1.24: alpha-mannosidase. Hydrolysis of terminal, non-reducing alpha-D-mannose residues in alpha-D-mannosides
- EC 3.2.1.25: beta-mannosidase. Hydrolysis of terminal, non-reducing beta-D-mannose residues in beta-D-mannosides
- EC 3.2.1.26: beta-fructofuranosidase. Hydrolysis of terminal non-reducing beta-D-fructofuranoside residues in beta-D-fructofuranosides
- EC 3.2.1.27: Deleted entry
- EC 3.2.1.28: alpha,alpha-trehalase. alpha,alpha-trehalose + H2O = alpha-D-glucose + beta-D-glucose
- EC 3.2.1.29: Transferred entry: 3.2.1.52 (beta-N-acetylhexosaminidase)
- EC 3.2.1.30: Transferred entry: 3.2.1.52 (beta-N-acetylhexosaminidase)
- EC 3.2.1.31: beta-glucuronidase. a beta-D-glucuronoside + H2O = D-glucuronate + an alcohol
- EC 3.2.1.32: endo-1,3-beta-xylanase. Random hydrolysis of (1->3)-beta-D-glycosidic linkages in (1->3)-beta-D-xylans
- EC 3.2.1.33: amylo-alpha-1,6-glucosidase. Hydrolysis of (1->6)-alpha-D-glucosidic branch linkages in glycogen phosphorylase limit dextrin
- EC 3.2.1.34: Transferred entry: 3.2.1.35 (hyaluronoglucosaminidase)
- EC 3.2.1.35: hyaluronoglucosaminidase. Random hydrolysis of (1->4)-linkages between N-acetyl-beta-D-glucosamine and D-glucuronate residues in hyaluronate
- EC 3.2.1.36: hyaluronoglucuronidase. Random hydrolysis of (1->3)-linkages between beta-D-glucuronate and N-acetyl-D-glucosamine residues in hyaluronate
- EC 3.2.1.37: xylan 1,4-beta-xylosidase. Hydrolysis of (1->4)-beta-D-xylans, to remove successive D-xylose residues from the non-reducing termini
- EC 3.2.1.38: beta-D-fucosidase. Hydrolysis of terminal non-reducing beta-D-fucose residues in beta-D-fucosides
- EC 3.2.1.39: glucan endo-1,3-beta-D-glucosidase. Hydrolysis of (1->3)-beta-D-glucosidic linkages in (1->3)-beta-D-glucans
- EC 3.2.1.40: alpha-L-rhamnosidase. Hydrolysis of terminal non-reducing alpha-L-rhamnose residues in alpha-L-rhamnosides
- EC 3.2.1.41: pullulanase. Hydrolysis of (1->6)-alpha-D-glucosidic linkages in pullulan, amylopectin and glycogen, and in the alpha- and beta-limit dextrins of amylopectin and glycogen
- EC 3.2.1.42: GDP-glucosidase. GDP-alpha-D-glucose + H2O = D-glucose + GDP + H(+)
- EC 3.2.1.43: beta-L-rhamnosidase. Hydrolysis of terminal, non-reducing beta-L-rhamnose residues in beta-L-rhamnosides
- EC 3.2.1.44: Transferred entry: 3.2.1.211 (endo-(1->3)-fucoidanase) and 3.2.1.212 (endo-(1->4)-fucoidanase)
- EC 3.2.1.45: glucosylceramidase. a beta-D-glucosyl-(1<->1')-N-acylsphing-4-enine + H2O = an N-acylsphing-4-enine + D-glucose
- EC 3.2.1.46: galactosylceramidase. a beta-D-galactosyl-(1<->1')-N-acylsphing-4-enine + H2O = D-galactose + an N-acylsphing-4-enine
- EC 3.2.1.47: Transferred entry: 3.2.1.22 (alpha-galactosidase)
- EC 3.2.1.48: sucrose alpha-glucosidase. (1) sucrose + H2O = beta-D-fructose + alpha-D-glucose. (2) D-maltose + H2O = alpha-D-glucose + D-glucose
- EC 3.2.1.49: alpha-N-acetylgalactosaminidase. Cleavage of non-reducing alpha-(1->3)-N-acetylgalactosamine residues from human blood group A and AB mucin glycoproteins, Forssman hapten and blood group A lacto series glycolipids
- EC 3.2.1.50: alpha-N-acetylglucosaminidase. Hydrolysis of terminal non-reducing N-acetyl-D-glucosamine residues in N-acetyl-alpha-D-glucosaminides
- EC 3.2.1.51: alpha-L-fucosidase. an alpha-L-fucoside + H2O = L-fucose + an alcohol
- EC 3.2.1.52: beta-N-acetylhexosaminidase. Hydrolysis of terminal non-reducing N-acetyl-D-hexosamine residues in N-acetyl-beta-D-hexosaminides
- EC 3.2.1.53: beta-N-acetylgalactosaminidase. Hydrolysis of terminal non-reducing N-acetyl-D-galactosamine residues in N-acetyl-beta-D-galactosaminides
- EC 3.2.1.54: cyclomaltodextrinase. cyclomaltodextrin + H2O = linear maltodextrin
- EC 3.2.1.55: non-reducing end alpha-L-arabinofuranosidase. Hydrolysis of terminal non-reducing alpha-L-arabinofuranoside residues in alpha-L-arabinosides
- EC 3.2.1.56: glucuronosyl-disulfoglucosamine glucuronidase. 3-D-glucuronosyl-N(2),6-disulfo-beta-D-glucosamine + H2O = N(2),6-disulfo-D-glucosamine + D-glucuronate
- EC 3.2.1.57: isopullulanase. Hydrolysis of pullulan to isopanose (6-alpha-maltosylglucose)
- EC 3.2.1.58: glucan 1,3-beta-glucosidase. Successive hydrolysis of beta-D-glucose units from the non-reducing ends of (1->3)-beta-D-glucans, releasing alpha-glucose
- EC 3.2.1.59: glucan endo-1,3-alpha-glucosidase. Endohydrolysis of (1->3)-alpha-D-glucosidic linkages in isolichenin, pseudonigeran and nigeran
- EC 3.2.1.60: glucan 1,4-alpha-maltotetraohydrolase. Hydrolysis of (1->4)-alpha-D-glucosidic linkages in amylaceous polysaccharides, to remove successive maltotetraose residues from the non-reducing chain ends
- EC 3.2.1.61: mycodextranase. Endohydrolysis of (1->4)-alpha-D-glucosidic linkages in alpha-D-glucans containing both (1->3)- and (1->4)-bonds
- EC 3.2.1.62: glycosylceramidase. (1) a beta-D-glucosyl-N-acylsphingosine + H2O = a ceramide + beta-D-glucose. (2) a beta-D-galactosyl-N-acylsphingosine + H2O = a ceramide + beta-D-galactose. (3) a flavonol 3-O-beta-D-glucoside + H2O = a flavonol + D-glucose
- EC 3.2.1.63: 1,2-alpha-L-fucosidase. methyl-2-alpha-L-fucopyranosyl-beta-D-galactoside + H2O = methyl beta-D-galactoside + L-fucose
- EC 3.2.1.64: 2,6-beta-fructan 6-levanbiohydrolase. Hydrolysis of (2->6)-beta-D-fructofuranan, to remove successive disaccharide residues as levanbiose, i.e. 6-(beta-D-fructofuranosyl)-D-fructose, from the end of the chain
- EC 3.2.1.65: levanase. Random hydrolysis of (2->6)-beta-D-fructofuranosidic linkages in (2->6)-beta-D-fructans (levans) containing more than 3 fructose units
- EC 3.2.1.66: Transferred entry: 3.2.1.40 (alpha-L-rhamnosidase)
- EC 3.2.1.67: galacturonan 1,4-alpha-galacturonidase. [(1->4)-alpha-D-galacturonosyl](n) + H2O = alpha-D-galacturonate + [(1->4)-alpha-D-galacturonosyl](n-1)
- EC 3.2.1.68: isoamylase. Hydrolysis of (1->6)-alpha-D-glucosidic branch linkages in glycogen, amylopectin and their beta-limit dextrins
- EC 3.2.1.69: Transferred entry: 3.2.1.41 (pullulanase)
- EC 3.2.1.70: glucan 1,6-alpha-glucosidase. Hydrolysis of (1->6)-alpha-D-glucosidic linkages in (1->6)-alpha-D-glucans and derived oligosaccharides
- EC 3.2.1.71: glucan endo-1,2-beta-glucosidase. Random hydrolysis of (1->2)-glucosidic linkages in (1->2)-beta-D-glucans
- EC 3.2.1.72: xylan 1,3-beta-xylosidase. Hydrolysis of successive xylose residues from the non-reducing termini of (1->3)-beta-D-xylans
- EC 3.2.1.73: licheninase. Hydrolysis of (1->4)-beta-D-glucosidic linkages in beta-D-glucans containing (1->3)- and (1->4)-bonds
- EC 3.2.1.74: glucan 1,4-beta-glucosidase. Hydrolysis of (1->4)-linkages in (1->4)-beta-D-glucans, to remove successive glucose units
- EC 3.2.1.75: glucan endo-1,6-beta-glucosidase. Random hydrolysis of (1->6)-linkages in (1->6)-beta-D-glucans
- EC 3.2.1.76: L-iduronidase. Hydrolysis of unsulfated alpha-L-iduronosidic linkages in dermatan sulfate
- EC 3.2.1.77: mannan 1,2-(1,3)-alpha-mannosidase. Hydrolysis of (1->2)- and (1->3)-linkages in yeast mannan, releasing mannose
- EC 3.2.1.78: mannan endo-1,4-beta-mannosidase. Random hydrolysis of (1->4)-beta-D-mannosidic linkages in mannans, galactomannans and glucomannans
- EC 3.2.1.79: Transferred entry: 3.2.1.55 (non-reducing end alpha-L-arabinofuranosidase)
- EC 3.2.1.80: fructan beta-fructosidase. Hydrolysis of terminal, non-reducing (2->1)- and (2->6)-linked beta-D-fructofuranose residues in fructans
- EC 3.2.1.81: beta-agarase. Hydrolysis of (1->4)-beta-D-galactosidic linkages in agarose, giving the tetramer as the predominant product
- EC 3.2.1.82: exo-poly-alpha-digalacturonosidase. [(1->4)-alpha-D-galacturonosyl](n) + H2O = alpha-D-galacturonosyl-(1->4)-D-galacturonate + [(1->4)-alpha-D-galacturonosyl](n-2)
- EC 3.2.1.83: kappa-carrageenase. Endohydrolysis of (1->4)-beta-D-linkages between D-galactose 4-sulfate and 3,6-anhydro-D-galactose in kappa-carrageenans
- EC 3.2.1.84: glucan 1,3-alpha-glucosidase. Hydrolysis of terminal (1->3)-alpha-D-glucosidic links in (1->3)-alpha-D-glucans
- EC 3.2.1.85: 6-phospho-beta-galactosidase. a 6-phospho-beta-D-galactoside + H2O = D-galactose 6-phosphate + an alcohol
- EC 3.2.1.86: 6-phospho-beta-glucosidase. 6-phospho-beta-D-glucosyl-(1->4)-D-glucose + H2O = D-glucose 6-phosphate + D-glucose
- EC 3.2.1.87: capsular-polysaccharide endo-1,3-alpha-galactosidase. Random hydrolysis of (1->3)-alpha-D-galactosidic linkages in Aerobacter aerogenes capsular polysaccharide
- EC 3.2.1.88: non-reducing end beta-L-arabinopyranosidase. Removal of a terminal beta-L-arabinopyranose residue from the non-reducing end of its substrate
- EC 3.2.1.89: arabinogalactan endo-beta-1,4-galactanase. The enzyme specifically hydrolyzes (1->4)-beta-D-galactosidic linkages in type I arabinogalactans
- EC 3.2.1.90: Deleted entry
- EC 3.2.1.91: cellulose 1,4-beta-cellobiosidase (non-reducing end). Hydrolysis of (1->4)-beta-D-glucosidic linkages in cellulose and cellotetraose, releasing cellobiose from the non-reducing ends of the chains
- EC 3.2.1.92: peptidoglycan beta-N-acetylmuramidase. Hydrolysis of terminal, non-reducing N-acetylmuramic residues
- EC 3.2.1.93: alpha,alpha-phosphotrehalase. alpha,alpha-trehalose 6-phosphate + H2O = D-glucose 6-phosphate + D-glucose
- EC 3.2.1.94: glucan 1,6-alpha-isomaltosidase. Hydrolysis of (1->6)-alpha-D-glucosidic linkages in polysaccharides, to remove successive isomaltose units from the non-reducing ends of the chains
- EC 3.2.1.95: dextran 1,6-alpha-isomaltotriosidase. Hydrolysis of (1->6)-alpha-D-glucosidic linkages in dextrans, to remove successive isomaltotriose units from the non-reducing ends of the chains
- EC 3.2.1.96: mannosyl-glycoprotein endo-beta-N-acetylglucosaminidase. an N(4)-(oligosaccharide-(1->3)-[oligosaccharide-(1->6)]-beta-D-Man-(1->4)-beta-D-GlcNAc-(1->4)-alpha-D-GlcNAc)-L-asparaginyl-[protein] + H2O = an oligosaccharide-(1->3)-[oligosaccharide-(1->6)]-beta-D-Man-(1->4)-D-GlcNAc + N(4)-(N-acetyl-beta-D-glucosaminyl)-L-asparaginyl-[protein]
- EC 3.2.1.97: endo-alpha-N-acetylgalactosaminidase. (1) a 3-O-[beta-D-galactosyl-(1->3)-N-acetyl-alpha-D-galactosaminyl]-L-seryl-[protein] + H2O = beta-D-galactosyl-(1->3)-N-acetyl-D-galactosamine + L-seryl-[protein]. (2) a 3-O-[beta-D-galactosyl-(1->3)-N-acetyl-alpha-D-galactosaminyl]-L-threonyl-[protein] + H2O = beta-D-galactosyl-(1->3)-N-acetyl-D-galactosamine + L-threonyl-[protein]
- EC 3.2.1.98: glucan 1,4-alpha-maltohexaosidase. Hydrolysis of (1->4)-alpha-D-glucosidic linkages in amylaceous polysaccharides, to remove successive maltohexaose residues from the non-reducing chain ends
- EC 3.2.1.99: arabinan endo-1,5-alpha-L-arabinosidase. Endohydrolysis of (1->5)-alpha-arabinofuranosidic linkages in (1->5)-arabinans
- EC 3.2.1.100: mannan 1,4-mannobiosidase. Hydrolysis of (1->4)-beta-D-mannosidic linkages in (1->4)-beta-D-mannans, to remove successive mannobiose residues from the non-reducing chain ends
- EC 3.2.1.101: mannan endo-1,6-alpha-mannosidase. Random hydrolysis of (1->6)-alpha-D-mannosidic linkages in unbranched (1->6)-mannans
- EC 3.2.1.102: blood-group-substance endo-1,4-beta-galactosidase. Endohydrolysis of (1->4)-beta-D-galactosidic linkages in blood group A and B substances
- EC 3.2.1.103: keratan-sulfate endo-1,4-beta-galactosidase. Endohydrolysis of (1->4)-beta-D-galactosidic linkages in keratan sulfate
- EC 3.2.1.104: steryl-beta-glucosidase. cholesteryl 3-beta-D-glucoside + H2O = cholesterol + D-glucose
- EC 3.2.1.105: 3alpha(S)-strictosidine beta-glucosidase. 3alpha(S)-strictosidine + H2O = strictosidine aglycone + D-glucose
- EC 3.2.1.106: mannosyl-oligosaccharide glucosidase. N(4)-(alpha-D-Glc-(1->2)-alpha-D-Glc-(1->3)-alpha-D-Glc-(1->3)-alpha-D-Man-(1->2)-alpha-D-Man-(1->2)-alpha-D-Man-(1->3)-[alpha-D-Man-(1->2)-alpha-D-Man-(1->3)-[alpha-D-Man-(1->2)-alpha-D-Man-(1->6)]-alpha-D-Man-(1->6)]-beta-D-Man-(1->4)-beta-D-GlcNAc-(1->4)-beta-D-GlcNAc)-L-asparaginyl-[protein] + H2O = N(4)-(alpha-D-Glc-(1->3)-alpha-D-Glc-(1->3)-alpha-D-Man-(1->2)-alpha-D-Man-(1->2)-alpha-D-Man-(1->3)-[alpha-D-Man-(1->2)-alpha-D-Man-(1->3)-[alpha-D-Man-(1->2)-alpha-D-Man-(1->6)]-alpha-D-Man-(1->6)]-beta-D-Man-(1->4)-beta-D-GlcNAc-(1->4)-beta-D-GlcNAc)-L-asparaginyl-[protein] + beta-D-glucose
- EC 3.2.1.107: protein-glucosylgalactosylhydroxylysine glucosidase. (5R)-5-O-[alpha-D-glucosyl-(1->2)-beta-D-galactosyl]-5-hydroxy-L-lysyl-[collagen] + H2O = (5R)-5-O-(beta-D-galactosyl)-5-hydroxy-L-lysyl-[collagen] + D-glucose
- EC 3.2.1.108: lactase. lactose + H2O = beta-D-galactose + D-glucose
- EC 3.2.1.109: endogalactosaminidase. Endohydrolysis of (1->4)-alpha-D-galactosaminidic linkages in poly(D-galactosamine)
- EC 3.2.1.110: Transferred entry: 3.2.1.97 (endo-alpha-N-acetylgalactosaminidase)
- EC 3.2.1.111: 1,3-alpha-L-fucosidase. Hydrolysis of (1->3)-linkages between alpha-L-fucose and N-acetylglucosamine residues in glycoproteins
- EC 3.2.1.112: 2-deoxyglucosidase. a 2-deoxy-alpha-D-glucoside + H2O = 2-deoxy-D-glucose + an alcohol
- EC 3.2.1.113: mannosyl-oligosaccharide 1,2-alpha-mannosidase. (1) N(4)-(alpha-D-Man-(1->2)-alpha-D-Man-(1->2)-alpha-D-Man-(1->3)-[alpha-D-Man-(1->2)-alpha-D-Man-(1->3)-[alpha-D-Man-(1->2)-alpha-D-Man-(1->6)]-alpha-D-Man-(1->6)]-beta-D-Man-(1->4)-beta-D-GlcNAc-(1->4)-beta-D-GlcNAc)-L-asparaginyl-[protein] (N-glucan mannose isomer 9A1,2,3B1,2,3) + 4 H2O = N(4)-(alpha-D-Man-(1->3)-[alpha-D-Man-(1->3)-[alpha-D-Man-(1->6)]-alpha-D-Man-(1->6)]-beta-D-Man-(1->4)-beta-D-GlcNAc-(1->4)-beta-D-GlcNAc)-L-asparaginyl-[protein] (N-glucan mannose isomer 5A1,2) + 4 beta-D-mannose. (2) N(4)-(alpha-D-Man-(1->2)-alpha-D-Man-(1->2)-alpha-D-Man-(1->3)-[alpha-D-Man-(1->3)-[alpha-D-Man-(1->2)-alpha-D-Man-(1->6)]-alpha-D-Man-(1->6)]-beta-D-Man-(1->4)-beta-D-GlcNAc-(1->4)-beta-D-GlcNAc)-L-asparaginyl-[protein] (N-glucan mannose isomer 8A1,2,3B1,3) + 3 H2O = N(4)-(alpha-D-Man-(1->3)-[alpha-D-Man-(1->3)-[alpha-D-Man-(1->6)]-alpha-D-Man-(1->6)]-beta-D-Man-(1->4)-beta-D-GlcNAc-(1->4)-beta-D-GlcNAc)-L-asparaginyl-[protein] (N-glucan mannose isomer 5A1,2) + 3 beta-D-mannose
- EC 3.2.1.114: mannosyl-oligosaccharide 1,3-1,6-alpha-mannosidase. N(4)-{beta-D-GlcNAc-(1->2)-alpha-D-Man-(1->3)-[alpha-D-Man-(1->3)-[alpha-D-Man-(1->6)]-alpha-D-Man-(1->6)]-beta-D-Man-(1->4)-beta-D-GlcNAc-(1->4)-beta-D-GlcNAc}-L-asparaginyl-[protein] + 2 H2O = 2 alpha-D-mannopyranose + an N(4)-{beta-D-GlcNAc-(1->2)-alpha-D-Man-(1->3)-[alpha-D-Man-(1->6)]-beta-D-Man-(1->4)-beta-D-GlcNAc-(1->4)-beta-D-GlcNAc}-L-asparaginyl-[protein]
- EC 3.2.1.115: branched-dextran exo-1,2-alpha-glucosidase. Hydrolysis of (1->2)-alpha-D-glucosidic linkages at the branch points of dextrans and related polysaccharides, producing free D-glucose
- EC 3.2.1.116: glucan 1,4-alpha-maltotriohydrolase. Hydrolysis of (1->4)-alpha-D-glucosidic linkages in amylaceous polysaccharides, to remove successive maltotriose residues from the non-reducing chain ends
- EC 3.2.1.117: amygdalin beta-glucosidase. (R)-amygdalin + H2O = (R)-prunasin + D-glucose
- EC 3.2.1.118: prunasin beta-glucosidase. (R)-prunasin + H2O = mandelonitrile + D-glucose
- EC 3.2.1.119: vicianin beta-glucosidase. (R)-vicianin + H2O = vicianose + mandelonitrile
- EC 3.2.1.120: oligoxyloglucan beta-glycosidase. Hydrolysis of (1->4)-beta-D-glucosidic links in oligoxyloglucans so as to remove successive isoprimeverose [i.e. alpha-xylo-(1->6)-beta-D-glucosyl-] residues from the non-reducing chain ends
- EC 3.2.1.121: polymannuronate hydrolase. Endohydrolysis of the D-mannuronide linkages of polymannuronate
- EC 3.2.1.122: maltose-6'-phosphate glucosidase. alpha-maltose 6'-phosphate + H2O = D-glucose 6-phosphate + D-glucose
- EC 3.2.1.123: endoglycosylceramidase. an oligoglycosyl-(1->4)-beta-D-glucosyl-(1<->1)-ceramide + H2O = an oligoglycosyl-(1->4)-D-glucose + an N-acyl-sphingoid base
- EC 3.2.1.124: 3-deoxy-2-octulosonidase. Endohydrolysis of the beta-ketopyranosidic linkages of 3-deoxy-D-manno-2-octulosonate in capsular polysaccharides
- EC 3.2.1.125: raucaffricine beta-glucosidase. raucaffricine + H2O = vomilenine + D-glucose
- EC 3.2.1.126: coniferin beta-glucosidase. 4-O-(beta-D-glucosyl)-(E)-coniferol + H2O = (E)-coniferol + D-glucose
- EC 3.2.1.127: 1,6-alpha-L-fucosidase. Hydrolysis of (1->6)-linkages between alpha-L-fucose and N-acetyl-D-glucosamine in glycopeptides such as immunoglobulin G glycopeptide and fucosyl-asialo-agalacto-fetuin
- EC 3.2.1.128: glycyrrhizinate beta-glucuronidase. glycyrrhizin + H2O = 2-(beta-D-glucuronosyl)-D-glucuronate + glycyrrhetinate
- EC 3.2.1.129: endo-alpha-sialidase. Endohydrolysis of (2->8)-alpha-sialosyl linkages in oligo- or poly(sialic) acids
- EC 3.2.1.130: glycoprotein endo-alpha-1,2-mannosidase. N-{alpha-Glc-(1->3)-alpha-Man-(1->2)-alpha-Man-(1->2)-alpha-Man-(1->3)-[alpha-Man-(1->2)-alpha-Man-(1->3)-[alpha-Man-(1->2)-alpha-Man-(1->6)]-alpha-Man-(1->6)]-beta-Man-(1->4)-beta-GlcNAc-(1->4)-beta-GlcNAc}-L-asparaginyl-[protein] + H2O = alpha-D-glucosyl-(1->3)-D-mannopyranose + N(4)-{alpha-D-Man-(1->2)-alpha-D-Man-(1->3)-[alpha-D-Man-(1->2)-alpha-D-Man-(1->3)-[alpha-D-Man-(1->2)-alpha-D-Man-(1->6)]-alpha-D-Man-(1->6)]-beta-D-Man-(1->4)-beta-D-GlaNAc-(1->4)-beta-D-GlcNAc}-L-asparaginyl-[protein] (N-glucan mannose isomer 8A1,2,3B1,2)
